Pathway figure: Dietary salt initiates redox signaling between endothelium and vascular smooth muscle through NADPH oxidase 4
Paper: Dietary salt initiates redox signaling between endothelium and vascular smooth muscle through NADPH oxidase 4. Kai er Ying, et al. Redox Biol. 2022 Jun;52:102296. PMC8980891, F11
Possible Homo sapiens genes, matched automatically to the figure's text: PTPA, PIK3CA, PIK3CB, PIK3CD, PIK3CG, PIK3R3, PIK3R4, PIK3R5, PIK3R6, PIK3R1, PIK3R2, NOX4, RUNX2, SCN1A, NACC1

Caption: Proposed redox-mediated endothelial cell-aortic smooth muscle cell communication. When fed a diet containing 4.0% NaCl, endothelial activity of NOX4 produced amounts of H2O2 sufficient to generate an endothelial cell-aortic smooth muscle cell communication that directly altered smooth muscle function. Specifically, reduction in PP2a activity promoted Akt activation and downstream inactivation of FoxO1 and FoxO3a. Stimulation of this important signaling pathway increased Runx2 and reduced catalase, which facilitated the activity of H2O2 and increased further Runx2 in aortic smooth muscle.
